Automatic matches of the figure's words to Homo sapiens gene names (unchecked): UCHL3, CTNNB1, MST1, APC, SAV1, USP25, USP34, LATS2, LATS1, CYLD, MINDY1

Caption: Role of DUBs in the Wnt/β-catenin and Hippo pathways in urologic cancers. Wnt/β-catenin pathway: The Wnt ligand is a glycoprotein that forms a complex by binding to the Frizzled receptor and LRP5/6. ZNRF3 and RNF43 ubiquitinate Frizzled receptors, whereas Respondin inhibits their activity and enhances the sensitivity of cells to Wnt. Upon Wnt activation, GSK-3β dissociates from the APC/axin/GSK-3β complex. In the absence of Wnt, β-catenin acts as a cell adhesion protein and transcriptional co-regulatory molecule that is degraded by β-TrCP/c after phosphorylation by CK1 and the APC/Axin/GSK-3β complex. In the presence of Wnt, LRP5/6 forms a complex with Frizzled to activate DVL, leading to the displacement of GSK-3β from APC/Axin. Stable β-catenin translocates into the nucleus, binds to LEF/TCF transcription factors and activates target gene transcription. USP34 promotes activation of the Wnt/β-catenin pathway, but the specific mechanism has not yet been reported. Hippo pathway: Under normal circumstances, protein kinases such as MST1/2 and LATS1/2 exert inhibitory effects on the activity of YAP and TAZ in cells through phosphorylation, leading to their downregulation or absence. The upregulation of the Hippo signaling pathway promotes the activation of LATS kinase, which regulates gene expression by suppressing the activities of the transcriptional coactivators YAP and TAZ. When Hippo signaling is attenuated or molecules upstream of the pathway are mutated, the enhanced expression of YAP and TAZ facilitates uncontrolled cell proliferation. The CYLD protein can inhibit the ubiquitination of YAP and activate the expression of downstream ferroptosis-related factors ACSL4 and TFRC, thereby inhibiting the progression of PCa by promoting ferroptosis. MINDY1 binds to the YAP protein and increases its stability by eliminating the K48-linked ubiquitin chain. USP, ubiquitin-specific protease; GPCR, g-protein-coupled receptor; LRP, lipoprotein receptor-related protein; DVL, disheveled; APC, adenomatous polyposis coli; GSK3β, glycogen synthase kinase-3β; CK1, casein kinase 1; LRP5/6, β-TrCP, β-transducin repeat-containing protein; LDL receptor-related proteins 5 and 6; ZNRF3, zinc and ring finger 3; RNF43, ring finger protein 43; TCF, T-cell factor; LEF, lymphoid enhancer-binding factor; MST1/2, mammalian Ste20-like kinases 1 and 2; SAV1, Salvador homolog-1; LATS1/2, large tumor suppressors 1 and 2; YAP, yes-associated protein 1; TAZ, transcriptional co-activator with PDZ-binding motif; TEAD, TEA domain; CYLD, lysine 63 deubiquitinase; ACSL4, acyl-CoA synthetase long-chain family 4; TFRC, transferrin 1 receptor
Paper: Roles of deubiquitinases in urologic cancers (Review). Liangpei Wu, et al. Oncol Lett. 2024 Dec;28(6). PMC11544529, F4
Pathway figure: DUBs in the Wnt/Beta-catenin and Hippo pathways in urologic cancers
